# RARRES1, retinoic acid receptor responder (tazarotene induced) 1 (Homo sapiens)

Lipid-related gene in the LIPID MAPS Proteome Database (LMP006421). Gene ID 5918. UniProt P49788.

Synonyms: LXNL; TIG1
Alternate names: retinoic acid receptor responder protein 1; latexin-like; RAR-responsive protein TIG1; tazarotene-induced gene 1 protein
Map Location: 3q25.32
Summary: This gene was identified as a retinoid acid (RA) receptor-responsive gene. It encodes a type 1 membrane protein. The expression of this gene is upregulated by tazarotene as well as by retinoic acid receptors. The expression of this gene is found to be downregulated in prostate cancer, which is caused by the methylation of its promoter and CpG island. Alternatively spliced transcript variant encoding distinct isoforms have been observed. [provided by RefSeq, Jul 2008]
Function: Inhibitor of the cytoplasmic carboxypeptidase AGBL2, may regulate the alpha-tubulin tyrosination cycle.
Induction: By tazarotene and by all the retinoic acid receptors tested.
Ptm: Not glycosylated.
Similarity: Belongs to the protease inhibitor I47 (latexin) family.
Subcellular Location: Membrane ; Single-pass type III membrane protein .
GO process: rotCextracellular vesicular exosome (IDA); negative regulation of cell proliferation (TAS)
GO component: integral component of membrane (TAS)
Domains: Proteinase inhibitor I47, latexin; Retinoic acid receptor responder protein 1